MARK2 (Homo sapiens): relations recorded in HumanCyc
These relations were computed from reaction records, so a cited paper may support only one of the underlying steps.

MARK2 catalyses a step that follows the step catalysed by OGA [PMID 11788610].